Candidate Homo sapiens genes, from OCR of the figure and alias matching: GOLGA6A, SLC27A1, RASA1, PFKM, F2

Caption: Schematic of glycolysis and ancillary glucose metabolism pathways. Once glucose enters the cell, it can be phosphorylated to form glucose-6-phosphate (G6P), which isomerizes to fructose-6-phosphate (F6P). The F6P is then phosphorylated by PFK1—the major rate-limiting and committed step in glycolysis—to fructose-1,6-bisphosphate (F-1,6-P2). These reactions comprise the preparatory phase of glycolysis and utilize ATP. In addition, glycolytic metabolites in this phase of glycolysis serve as precursors to several ancillary biosynthetic pathways, including the PPP and the hexosamine biosynthetic pathway (HBP), as well as the polyol pathway (not shown) and glycogen synthetic pathway (not shown). The payoff phase commences with the splitting of fructose-1,6-bisphosphate into DHAP and GAP. DHAP is a precursor for the GLP, important for the synthesis of glycerophospholipids, and it can be isomerized to GAP. GAP is oxidized and phosphorylated to 1,3-bisphosphoglycerate. Energy (ATP) is released as these 1,3-bisphosphoglycerate molecules are converted to pyruvate, which is then transaminated to alanine, converted to lactate, or oxidized in mitochondria. The activity of PFK1, which sits at the nexus between the preparatory and payoff phases, is increased by the product of 6-phosphofructo-2-kinase (PFK2), fructose-2,6 bisphosphate (F-2,6-P2).
Paper: Type 2 Diabetes Dysregulates Glucose Metabolism in Cardiac Progenitor Cells. Joshua K. Salabei, et al. J Biol Chem. 2016 Jun 24;291(26):13634-13648. PMC4919448, F5
Pathway figure: Schematic of glycolysis and ancillary glucose metabolism pathways
